Lag3: innate immunity interactions
Curated in InnateDB. Organism: Mus musculus.

Egr2 interacts with Lag3 (physical association; Lag3 dna). chromatin immunoprecipitation assay, CD4-positive helper T cell, lymphoid tissue, PMID 23548837
Stat4 interacts with Lag3 (physical association; Lag3 dna). chromatin immunoprecipitation assay, T-helper 1 cell, spleen, PMID 20620946